Resistance of ERBB2 KD mutants to tesevatinib

Organism: Homo sapiens
Source: Reactome R-HSA-9665245

Parent pathway: Drug resistance in ERBB2 KD mutants

This pathway describes resistance of ERBB2 KD mutants to tyrosine kinase inhibitor tesevatinib (Trowe et al. 2018).
PMID: 18413839

Steps:

1. ERBB2 T733I does not bind tesevatinib
The following ERBB2 KD mutants are resistant to tesevatinib (EXEL-7647):
ERBB2 T733I (Trowe et al. 2008);
Failed reaction: it does not take place, and no products form. Normal inputs: ERBB2 T733I:ERBIN:HSP90:CDC37 [plasma membrane] + XL647 [cytosol]
Where:
  ERBB2 T733I:ERBIN:HSP90:CDC37 = complex of HSP90, ERBB2 T733I, CDC37 homodimer, ERBIN
  HSP90 = complex of 2 HSP90AA1(2-732)
  CDC37 homodimer = complex of 2 CDC37
  XL647 = tesevatinib [Guide to Pharmacology:7944]
PMID: 18413839

Participating genes (4): CDC37, ERBB2, ERBIN, HSP90AA1